Sesamin
KEGG compound C10882
Also called: (+)-Sesamin

## Properties
  Formula: C20H18O6
  Exact mass: 354.1103
  Mol weight: 354.35

## Reactions
  Sesamin + Tetrahydrofolate <=> (+)-Demethylpiperitol + 5,10-Methylenetetrahydrofolate (R11955, EC 2.1.5.1)
  (+)-Piperitol + [Reduced NADPH---hemoprotein reductase] + Oxygen <=> Sesamin + [Oxidized NADPH---hemoprotein reductase] + 2 H2O (R12154, EC 1.14.19.74)

## Classification
  Phytochemical compounds > Phenylpropanoids > Lignans > Lignans
  Dietary phytochemicals [br08012.html] > Other phytochemicals

## Cross-references
  CAS: 607-80-7
  PubChem: 13065
  KNApSAcK: C00000601
  NIKKAJI: J9.612A
